Reaction: UDP (MNXM1102128) + 3-Methylthiopropyl-desulfoglucosinolate (MNXM1370906) + H(+) (MNXM1) = UDP-alpha-D-glucose (MNXM1364019) + 4-Methylthiobutylthiohydroximate (MNXM5004)
Mass and charge balanced.

The same reaction in each source database:
- KEGG: 4-Methylthiobutylthiohydroximate + UDP-glucose <=> 3-Methylthiopropyl-desulfoglucosinolate + UDP

Names: UDP-glucose:4-methylthiobutylthiohydroximate S-beta-D-glucosyltransferase; N-hydroxythioamide S-beta-glucosyltransferase
EC numbers: 2.4.1.195 (N-hydroxythioamide S-beta-glucosyltransferase)
Source identifiers: KEGG R08668
MetaNetX MNXR198255
